Organism: Homo sapiens
Source: DisGeNet, disease

Members (2):
1. COL1A1, COL1A2

Category: EHLERS-DANLOS SYNDROME, ARTHROCHALASIA TYPE